MNXR104783: Tetracosahexaenoic acid, n-3 exchange

Reaction: Tetracosahexaenoic acid, n-3 [side 1] = Tetracosahexaenoic acid, n-3 [side 2]
Mass and charge balanced. Transport between compartments.
Compounds:
- Tetracosahexaenoic acid, n-3 (MNXM12996; biggM:tethex3), C24H35O2, charge -1, SMILES CC/C=C\C/C=C\C/C=C\C/C=C\C/C=C\CC=CCCCCC(=O)[O-]

The same reaction in each source database:
- BiGG EX_tethex3_e (Tetracosahexaenoic acid, n-3 exchange): Tetracosahexaenoic acid, n-3 [model boundary] = Tetracosahexaenoic acid, n-3 [extracellular]
- BiGG TETHEX3t (Fatty acid transport via diffusion): Tetracosahexaenoic acid, n-3 [cytosol] = Tetracosahexaenoic acid, n-3 [extracellular]
